MNXR136770: 4-cresol:acceptor oxidoreductase (methyl-hydroxylating)

Reaction: 4 a reduced ferredoxin [iron-sulfur] cluster (MNXM169) + 4-hydroxybenzaldehyde (MNXM577) = 4 ferredoxin (MNXM2674) + 4-methylphenol (MNXM828) + H2O (WATER)
Not balanced or not checked.
EC numbers: 1.17.99.1 (Transferred entry: 1.17.9.1)

The same reaction in each source database:
- ModelSEED rxn11963 (4-cresol:acceptor oxidoreductase (methyl-hydroxylating)): H2O + p-Cresol + 4 Ferredoxin = p-Hydroxybenzaldehyde + 4 Reducedferredoxin
